Reaction: (R)-2-hydroxyglutaryl-CoA = (2E)-glutaconyl-CoA + H2O
Mass and charge balanced.

The same reaction in each source database:
- KEGG: Glutaconyl-1-CoA + H2O <=> 2-Hydroxyglutaryl-CoA
- MetaCyc: (R)-2-hydroxyglutaryl-CoA => H2O + (E)-glutaconyl-CoA
- Rhea: (R)-2-hydroxyglutaryl-CoA = (2E)-glutaconyl-CoA + H2O
- ModelSEED: H2O + Glutaconyl-1-CoA = 2-Hydroxyglutaryl-CoA
- VMH: 2-hydroxyglutaryl-CoA => Water + Glutaconoyl-CoA

Names: R03937; (R)-2-hydroxyglutaryl-CoA dehydratase
EC numbers: 4.2.1.-; 4.2.1.167 ((R)-2-hydroxyglutaryl-CoA dehydratase)
Source identifiers: KEGG R03937, MetaCyc RXN-1083, Rhea 42448, ModelSEED rxn02768, VMH 2HYDOGCOAD
MetaNetX MNXR108540
